EC 2.4.3.2: beta-D-galactosyl-(1->3)-N-acetyl-beta-D-galactosaminide alpha-2,3-sialyltransferase (BRENDA) (part 1 of 2)
KEGG pathways: Glycosphingolipid biosynthesis - ganglio series; Glycosphingolipid biosynthesis - globo and isoglobo series
MetaCyc pathways: ABH and Lewis epitopes biosynthesis from type 1 precursor disaccharide; ganglio-series glycosphingolipids biosynthesis; globo-series glycosphingolipids biosynthesis

Protein in Homo sapiens: ST3GAL2 (Q16842) [Kim 1996, Taniguchi 2003, Giordanengo 1997, Saito 2003]; ST3GAL4 (Q11206), ST3GAL2 (Q16842) (ST3GAL2 (Q16842): cf. EC 2.4.99.4) [Gupta 2016]; ST3GAL4 (Q11206) [Colomb 2014, Perez-Garay 2013, Balmana 2020, Pan 2018]; ST3GAL1 (Q11201) [Vallejo-Ruiz 2001, Sproviero 2012]; ST3GAL1 (Q11201), ST3GAL2 (Q16842) [Hatano 2011]; ST3GAL3 (Q11203), ST3GAL4 (Q11206) [Ogasawara 2011]; ST3GAL1 (Q11201), ST3GAL3 (Q11203), ST3GAL4 (Q11206), ST3GAL2 (Q16842) [Brown 2003]; ST3GAL1 (Q11201), ST3GAL4 (Q11206), ST3GAL2 (Q16842) (ST3GAL1 (Q11201): cf. EC 2.4.99.4) [Uslupehlivan 2019]
Natural substrates and products in Homo sapiens: CMP-N-acetyl-beta-neuraminate + a beta-D-galactosyl-(1->3)-N-acetyl-beta-D-galactosaminyl-R -> CMP + an N-acetyl-alpha-neuraminyl-(2->3)-beta-D-galactosyl-(1->3)-N-acetyl-beta-D-galactosaminyl-R [Gupta 2016, Uslupehlivan 2019, Pan 2018]; CMP-N-acetyl-beta-neuraminate + ganglioside GM1a -> CMP + ganglioside GD1a [Hatano 2011]
Substrates and products in Homo sapiens: CMP-N-acetyl-beta-neuraminate + ganglioside GM1a -> CMP + ganglioside GD1a [Kim 1996, Giordanengo 1997, Perez-Garay 2013, Saito 2003]; CMP-N-acetyl-beta-neuraminate + asialofetuin -> CMP + ? [Gupta 2016]; CMP-N-acetyl-beta-neuraminate + Galbeta(1->3)(GlcNAcbeta(1->6))GalNAc-OBn -> CMP + ? [Gupta 2016]; CMP-N-acetyl-beta-neuraminate + Galbeta(1->3)GalNAc-OBn -> CMP + Neu5Acalpha(2->3)Galbeta(1->3)GalNAc-OBn [Gupta 2016]; MeO-3-Galbeta(1->3)GalNAc-OBn is a poor acceptor for the enzyme [Gupta 2016]; CMP-N-acetyl-beta-neuraminate + beta-D-Gal-(1->3)-beta-D-GalNAc -> CMP + alpha-Neu5Ac-(2->3)-beta-D-Gal-(1->3)-beta-D-GalNAc [Vallejo-Ruiz 2001, Giordanengo 1997, Sproviero 2012]; CMP-N-acetyl-beta-neuraminate + benzyl beta-D-Gal-(1->3)-beta-D-GalNAc -> CMP + benzyl alpha-Neu5Ac-(2->3)-beta-D-Gal-(1->3)-beta-D-GalNAc [Giordanengo 1997]; CMP-N-acetyl-beta-neuraminate + ganglioside GA1 -> CMP + ganglioside GM1b [Giordanengo 1997, Saito 2003]; CMP-N-acetyl-beta-neuraminate + ganglioside GD1b -> CMP + ganglioside GT1b [Giordanengo 1997]; no transfer onto D-Gal-beta-(1->4)-D-GlcNAc, GalNAc-beta-(1->4)-D-GlcNAc or D-Gal-beta-(l->4)-D-Glc is detected [Giordanengo 1997]; no transfer onto Galbeta-(1->4)-D-GlcNAc, GalNAc-beta-(1->4)-D-GlcNAc or Gal-beta-(1->4)-Glc is detected [Giordanengo 1997]; CMP-N-acetyl-beta-neuraminate + beta-Gal-(1->4)-beta-GlcNAc-R -> CMP + alphaNeuAc-(2->3)-beta-Gal-(1->4)-beta-GlcNAc-R (ST3Gal IV overexpressed in the gastric MKN45 cell line, shows exclusive enzymatic activity towards glycoproteins containing terminal beta-Gal-(1->4)-beta-GlcNAc structure) [Ogasawara 2011]; CMP-N-acetyl-beta-neuraminate + ganglioside Gb5 -> CMP + ganglioside MSGb5 (i.e. beta-D-Gal-(1_>3)-beta-D-GalNAc-(1-3)-alpha-D-Gal-(1->4)-beta-D-Gal-(1->4)-beta-D-Glc) [Saito 2003]
Inhibitors (-) in Homo sapiens: miR-193a-3p (directly inhibits isoform ST3GalIV) [Pan 2018]; miR-224 (directly inhibits isoform ST3GalIV) [Pan 2018]
KM in Homo sapiens: 0.51 mM for ganglioside GM1a (pH and temperature not specified in the publication) [Kim 1996]; 0.13 mM for Galbeta(1->3)GalNAc-OBn (isoform ST3Gal-II, at pH 6.0 and 25°C) [Gupta 2016]; 0.14 mM for Galbeta(1->3)GalNAc-OBn (isoform ST3Gal-IV, at pH 6.0 and 25°C) [Gupta 2016]; 0.0137 mM for CMP-N-acetyl-beta-neuraminate (truncated enzyme protein consisting of amino acids 57-340, hST3-DELTA56, pH and temperature not specified in the publication) [Vallejo-Ruiz 2001]; 0.018 mM for beta-D-Gal-(1->3)-beta-D-GalNAc (truncated enzyme protein consisting of amino acids 26-340, hST3-DELTA25, pH and temperature not specified in the publication) [Vallejo-Ruiz 2001]; 0.021 mM for CMP-N-acetyl-beta-neuraminate (truncated enzyme protein consisting of amino acids 26-340, hST3-DELTA25, pH and temperature not specified in the publication) [Vallejo-Ruiz 2001]; 0.23 mM for beta-D-Gal-(1->3)-beta-D-GalNAc (truncated enzyme protein consisting of amino acids 57-340, hST3-DELTA56, pH and temperature not specified in the publication) [Vallejo-Ruiz 2001]; 0.46 mM for ganglioside GA1 (pH 6.5, 37°C) [Giordanengo 1997]; 0.87 mM for ganglioside GM1a (pH 6.5, 37°C) [Giordanengo 1997]
Function in Homo sapiens: physiological function (the enzyme is involved in pancreatic tumor progression processes) [Perez-Garay 2013]; metabolism (the enzyme is involved in the de novo synthesis of sialyl Lewis x determinant on different molecular weight glycoproteins of MKN45 cells) [Ogasawara 2011]; metabolism (the enzyme is involved in the synthesis of globopentaosylceramide) [Saito 2003]; physiological function (enzyme overexpressing MKN-45 gastric cancer cells are less affected by the tyrosine kinase inhibitor crizotinib) [Balmana 2020]
Expression in Homo sapiens: up-regulated (tumour necrosis factor induces the expression of the sialyltransferase ST3Gal IV in human bronchial mucosa via MSK1/2 protein kinases) [Colomb 2014]; up-regulated (highly expressed in most pancreatic adenocarcinoma tissues) [Perez-Garay 2013]; down-regulated (among the five mammalian homologs of the NF-jB family, RelB RNAi most effectively inhibits the expression of ST3Gal I) [Hatano 2011]; down-regulated (among the five mammalian homologs of the NF-jB family, RelB RNAi most effectively inhibits the expression of ST3Gal II) [Hatano 2011]; up-regulated (expression of ST3Gal I is mildly induced by phorbol-12-myristate-13-acetate. The expression of both ST3Gal I reaches to the peak within 12 h. phorbol-12-myristate-13-acetate-induced ST3Gal I expression is inhibited by NF-kappaB decoy oligodeoxynucleotides but not by AP-1 decoy oligodeoxynucleotides) [Hatano 2011]; up-regulated (expression of ST3Gal II is mildly induced by phorbol-12-myristate-13-acetate. The expression of both ST3Gal II reaches to the peak within 12 h. phorbol-12-myristate-13-acetate-induced ST3Gal II expression is inhibited by NF-kappaB decoy oligodeoxynucleotides but not by AP-1 decoy oligodeoxynucleotides) [Hatano 2011]; up-regulated (its increased expression level is closely related to renal carcinogenesis) [Saito 2003]; up-regulated (induction of COX-2 in the MDAMB-231 breast cancer cell line results in the increased expression of ST3Gal-I, leading to increased sialylation of the substrate of ST3Gal-I) [Sproviero 2012]; up-regulated (PGE2, one of the final products of the cyclooxygenase-2 (COX-2) pathway, can induce the mRNA expression of the sialyltransferase ST3Gal-I, resulting in increased sialyltransferase activity) [Sproviero 2012]
Localisation in Homo sapiens: membrane (Golgi membrane) [Vallejo-Ruiz 2001]
Source tissue in Homo sapiens: heart (high activity) [Kim 1996]; kidney (very low) [Kim 1996]; lung (very low) [Kim 1996]; skeletal muscle (high activity) [Kim 1996]; brain (type 1 and type 2 mRNA isoform (differ in 5'-untranslated region)) [Taniguchi 2003]; Caco-2 cell (type 2 mRNA isoform, type 1 mRNA isoform is not detected) [Taniguchi 2003]; Colo-205 cell (type 2 mRNA isoform, type 1 mRNA isoform is not detected) [Taniguchi 2003]; colon (type 2 mRNA isoform, type 1 mRNA isoform is not detected) [Taniguchi 2003]; heart (type 1 and type 2 mRNA isoform (differ in 5'-untranslated region)) [Taniguchi 2003]; HT-29 cell (type 2 mRNA isoform, type 1 mRNA isoform is not detected) [Taniguchi 2003]; kidney (type 1 and type 2 mRNA isoform (differ in 5'-untranslated region)) [Taniguchi 2003]; liver (type 1 and type 2 mRNA isoform (differ in 5'-untranslated region)) [Taniguchi 2003]; lung (type 1 and type 2 mRNA isoform (differ in 5'-untranslated region)) [Taniguchi 2003]; ovary (type 1 and type 2 mRNA isoform (differ in 5'-untranslated region)) [Taniguchi 2003]; pancreas (type 1 and type 2 mRNA isoform (differ in 5'-untranslated region)) [Taniguchi 2003]; PC-3 cell (type 1 mRNA isoform, type 2 mRNA isoform is not detected) [Taniguchi 2003]; peripheral blood (type 1 and type 2 mRNA isoform (differ in 5'-untranslated region)) [Taniguchi 2003]; placenta (type 1 and type 2 mRNA isoform (differ in 5'-untranslated region)) [Taniguchi 2003]; prostate (type 1 and type 2 mRNA isoform (differ in 5'-untranslated region)) [Taniguchi 2003]; skeletal muscle (type 1 and type 2 mRNA isoform (differ in 5'-untranslated region)) [Taniguchi 2003]; small intestine (type 1 and type 2 mRNA isoform (differ in 5'-untranslated region)) [Taniguchi 2003]; spleen (type 1 and type 2 mRNA isoform (differ in 5'-untranslated region)) [Taniguchi 2003]; testis (type 1 and type 2 mRNA isoform (differ in 5'-untranslated region)) [Taniguchi 2003]; thymus (type 1 and type 2 mRNA isoform (differ in 5'-untranslated region)) [Taniguchi 2003]; bronchial mucosa [Colomb 2014]; bone marrow [Giordanengo 1997]; heart (highly expressed) [Giordanengo 1997]; heart (high expression) [Giordanengo 1997]; liver (highly expressed) [Giordanengo 1997]; liver (high expression) [Giordanengo 1997]; lymph node [Giordanengo 1997]; lymphoid tissue (high expression) [Giordanengo 1997]; not expressed in brain and kidney [Giordanengo 1997]; skeletal muscle (highly expressed) [Giordanengo 1997]; skeletal muscle (high expression) [Giordanengo 1997]
Source tissue in Homo sapiens: spleen [Giordanengo 1997]; thymus [Giordanengo 1997]; MDA-Panc-28 cell (ST3Gal IV overexpressing pancreatic adenocarcinoma cell lines) [Perez-Garay 2013]; pancreatic adenocarcinoma cell [Perez-Garay 2013]; PC-3 cell [Hatano 2011]; prostate cancer cell (constitutive expression level of ST3Gal I in prostate cancer cells and normal prostate epithelium) [Hatano 2011]; prostate cancer cell (constitutive expression level of ST3Gal II in prostate cancer cells and normal prostate epithelium) [Hatano 2011]; MKN-45 cell (gastric carcinoma cell line) [Ogasawara 2011]; LS-180 cell [Brown 2003]; U-937 cell [Brown 2003]; kidney (ST3Gal II mRNA level is higher in renal cell carcinoma than in nontumor kidney tissues) [Saito 2003]; renal cell carcinoma cell (a high level of ST3Gal II mRNA was detected in all human RCC cell lines except SMKT-R2) [Saito 2003]; MDA-MB-231 cell [Sproviero 2012]; T-47D cell [Sproviero 2012]; MKN-45 cell [Balmana 2020]; ACHN cell [Pan 2018]; HK-2 cell [Pan 2018]; kidney [Pan 2018]; RCC 786-O cell [Pan 2018]; renal cell carcinoma cell [Pan 2018]
Post-translational modification in Homo sapiens: glycoprotein (the recombinant hST3Gal I polypeptides transiently expressed in COS-7 cells are glycosylated with complex and high mannose type glycans on each of the five potential N-glycosylation sites) [Vallejo-Ruiz 2001]; glycoprotein (isoform ST3Gal I is glycosylated at Asn201 and Asn323) [Uslupehlivan 2019]; glycoprotein (isoform ST3Gal IV is glycosylated at Asn131) [Uslupehlivan 2019]
pH optimum in Homo sapiens: 6.5 (assay at) [Giordanengo 1997]
Temperature optimum in Homo sapiens: 37 °C (assay at) [Giordanengo 1997]
Cloning in Homo sapiens: expression in COS cells [Kim 1996]; expressed in CHO cells and and HEK-293T cells [Gupta 2016]; expression in COS-7 cell line of various constructs deleted in the N-terminal portion of the protein sequence. The souble forms of the protein consisting of amino acids 26-340, hST3-DELTA25, and amino acids 57-340, hST3-DELTA56, are efficiently secreted and active. Further deletion of the N-terminal region gives also rise to various polypeptides that are not active within the transfected cells and not secreted in the culture medium [Vallejo-Ruiz 2001]; a soluble form of hST3Gal II is expressed in COS-7 cells [Giordanengo 1997]; expressed in COS-7 cells [Giordanengo 1997]
Purification in Homo sapiens: HisTrap column chromatography [Gupta 2016]
Names used in Homo sapiens: hST3Gal II [Kim 1996, Giordanengo 1997]; ST3Gal II [Taniguchi 2003, Giordanengo 1997, Brown 2003, Saito 2003, Uslupehlivan 2019]; alpha(2,3)sialyltransferase [Gupta 2016]; alpha(2,3)sialyltransferases [Gupta 2016]; ST3Gal-II (isoform) [Gupta 2016]; ST3Gal-IV (isoform) [Gupta 2016]; ST3 beta-galactoside alpha-2,3-sialyltransferase 4 [Colomb 2014]; ST3Gal IV [Colomb 2014, Perez-Garay 2013, Ogasawara 2011, Brown 2003, Uslupehlivan 2019]; ST3Gal I [Vallejo-Ruiz 2001, Brown 2003, Uslupehlivan 2019]; ST3GAL1 [Hatano 2011]; ST3GAL2 [Hatano 2011]; ST3Gal III [Ogasawara 2011, Brown 2003]; ST3Gal-I [Sproviero 2012]; alpha2,3-ST [Uslupehlivan 2019]; ST3GAL4 [Balmana 2020]; alpha-2,3-sialyltransferase IV [Pan 2018]; ST3GalIV (isoform) [Pan 2018]

Protein in Mus musculus: mouse neuroblastoma * rat glioma hybrid cell line [Bieberich 1998]; studied in [Blander 1999]; St3gal1 (P54751), St3gal2 (Q11204) [Kojima 1994]; St3gal1 (P54751) [Lee 1993]; St3gal1 (P54751), St3gal3 (P97325), St3gal2 (Q11204), St3gal4 (Q91Y74) [Kono 1997, Ogasawara 2011, Matsuhashi 2003]; St3gal1 (P54751), St3gal3 (P97325), St3gal2 (Q11204), St3gal4 (Q91Y74) (St3gal1 (P54751): 81.5% identities to human ortholog; St3gal3 (P97325): 96.5% identities to human ortholog; St3gal2 (Q11204): 93.4% identities to human ortholog; St3gal4 (Q91Y74): 96.5% identities to human ortholog) [Petit 2015]
Substrates and products in Mus musculus: CMP-N-acetyl-beta-neuraminate + ganglioside GM1a -> CMP + ganglioside GD1a (product: i.e. ganglioside GD1a) [Bieberich 1998, Blander 1999]; CMP-N-acetyl-beta-neuraminate + beta-D-Gal-(1->3)-beta-D-GalNAc -> CMP + alpha-Neu5Ac-(2->3)-beta-D-Gal-(1->3)-beta-D-GalNAc [Kojima 1994, Lee 1993]; CMP-N-acetyl-beta-neuraminate + ganglioside GA1 -> CMP + ganglioside GM1b [Kojima 1994]; acceptor preference of ST3GalA.1 is different from that of ST3GalA.2, although their acceptor substrate specificities are the same; i.e., gangliosides serve as predominant acceptors for the latter over O-glycosidically linked oligosaccharides of glycoproteins, which are much better acceptors for the former [Kojima 1994]; CMP-N-acetyl-beta-neuraminate + ganglioside GD1b -> CMP + ganglioside GT1b [Lee 1993]; CMP-N-acetyl-beta-neuraminate + ganglioside GM1a -> CMP + ganglioside GD1a [Lee 1993]; CMP-N-acetyl-beta-neuraminate + beta-D-Gal-(1->3)-beta-D-GalNAc -> CMP + alpha-Neu5Ac-(2->3)-beta-D-Gal-(1->3)-beta-D-GalNAc (relative Vmax for ST3Gal IV is 2:5:1 for beta-D-Gal-(1->3)-beta-D-GlcNAc, beta-D-Gal-(1->4)-beta-D-GlcNAc and beta-D-Gal-(1->3)-beta-D-GalNAc, respectively) [Kono 1997]; CMP-N-acetyl-beta-neuraminate + beta-D-Gal-(1->3)-beta-D-GalNAc -> CMP + alpha-Neu5Ac-(2->3)-beta-D-Gal-(1->3)-beta-D-GalNAc (relative Vmax is 4:2:1 for beta-D-Gal-(1->3)-beta-D-GlcNAc, beta-D-Gal-(1->4)-beta-D-GlcNAc and beta-D-Gal-(1->3)-beta-D-GalNAc, respectively) [Kono 1997]; CMP-N-acetyl-beta-neuraminate + beta-D-Gal-(1->3)-beta-D-GalNAc -> CMP + alpha-Neu5Ac-(2->3)-beta-D-Gal-(1->3)-beta-D-GalNAc (Vmax is 10fold higher with beta-D-Gal-(1->3)-beta-D-GalNAc than with beta-D-Gal-(1->3)-beta-D-GlcNAc as substrate) [Kono 1997]; CMP-N-acetyl-beta-neuraminate + beta-D-Gal-(1->3)-beta-D-GalNAc -> CMP + alpha-Neu5Ac-(2->3)-beta-D-Gal-(1->3)-beta-D-GalNAc (Vmax is 4fold higher with beta-D-Gal-(1->3)-beta-D-GalNAc than with beta-D-Gal-(1->3)-beta-D-GlcNAc as substrate) [Kono 1997]; CMP-N-acetyl-beta-neuraminate + beta-D-Gal-(1->3)-beta-D-GlcNAc -> CMP + alpha-Neu5Ac-(2->3)-beta-D-Gal-(1->3)-beta-D-GlcNAc (relative Vmax for ST3Gal IV is 2:5:1 for beta-D-Gal-(1->3)-beta-D-GlcNAc, beta-D-Gal-(1->4)-beta-D-GlcNAc and beta-D-Gal-(1->3)-beta-D-GalNAc, respectively) [Kono 1997]; CMP-N-acetyl-beta-neuraminate + beta-D-Gal-(1->3)-beta-D-GlcNAc -> CMP + alpha-Neu5Ac-(2->3)-beta-D-Gal-(1->3)-beta-D-GlcNAc (Vmax is 10fold higher with beta-D-Gal-(1->3)-beta-D-GalNAc than with beta-D-Gal-(1->3)-beta-D-GlcNAc as substrate) [Kono 1997]
Substrates and products in Mus musculus: CMP-N-acetyl-beta-neuraminate + beta-D-Gal-(1->3)-beta-D-GlcNAc -> CMP + alpha-Neu5Ac-(2->3)-beta-D-Gal-(1->3)-beta-D-GlcNAc (Vmax is 4fold higher with beta-D-Gal-(1->3)-beta-D-GalNAc than with beta-D-Gal-(1->3)-beta-D-GlcNAc as substrate) [Kono 1997]
Activators (+) in Mus musculus: Triton CF-54 (increases the activity by 2-5fold in the assays for glycosphingolipids, but shows no effect with beta-D-Gal-(1->3)-beta-D-GalNAc as acceptor) [Lee 1993]
Inhibitors (-) in Mus musculus: beta-D-Gal-(1->3)-beta-D-GalNAc (the enzyme exhibits competitive inhibition between all kinds of acceptors; the enzyme exhibits noncompetitive inhibition between ganglioside GA1 and beta-D-Gal-(1->3)-beta-D-GalNAc or between ganglioside GA1 and [asialofeuin]-(O-3-(alpha-Neu5Ac-(2->3)-beta-D-Gal-(1->3)-alpha-D-GalNAc-(1->)))-L-serine) [Kojima 1994]; ganglioside GA1 (the enzyme exhibits competitive inhibition between all kinds of acceptors; the enzyme exhibits noncompetitive inhibition between ganglioside GA1 and beta-D-Gal-(1->3)-beta-D-GalNAc or between ganglioside GA1 and [asialofeuin]-(O-3-(alpha-Neu5Ac-(2->3)-beta-D-Gal-(1->3)-alpha-D-GalNAc-(1->)))-L-serine) [Kojima 1994]
KM in Mus musculus: 0.5 mM for ganglioside GA1 (pH and temperature not specified in the publication) [Kojima 1994]; 1.25 mM for ganglioside GA1 (pH and temperature not specified in the publication) [Kojima 1994]; 0.03 mM for CMP-N-acetyl-beta-neuraminate (pH 6.0, 30°C) [Lee 1993]; 0.11 mM for beta-D-Gal-(1->3)-beta-D-GalNAc (pH 6.0, 30°C) [Lee 1993]; 0.15 mM for ganglioside GD1b (pH 6.0, 30°C) [Lee 1993]; 1.5 mM for ganglioside GM1a (pH 6.0, 30°C) [Lee 1993]; 0.051 mM for beta-D-Gal-(1->3)-beta-D-GalNAc (pH 6.4, 37°C) [Kono 1997]; 0.16 mM for beta-D-Gal-(1->3)-beta-D-GalNAc (pH 6.4, 37°C) [Kono 1997]; 0.75 mM for beta-D-Gal-(1->3)-beta-D-GlcNAc (pH 6.4, 37°C) [Kono 1997]; 2.2 mM for beta-D-Gal-(1->3)-beta-D-GalNAc (pH 6.4, 37°C) [Kono 1997]; 2.3 mM for beta-D-Gal-(1->3)-beta-D-GlcNAc (pH 6.4, 37°C) [Kono 1997]; 3 mM for beta-D-Gal-(1->3)-beta-D-GalNAc (pH 6.4, 37°C) [Kono 1997]; 3.2 mM for beta-D-Gal-(1->3)-beta-D-GlcNAc (pH 6.4, 37°C) [Kono 1997]
Function in Mus musculus: evolution (scenario of the evolutionary relationships of st3gal genes coupled to a conceptual framework of the evolution of ST3Gal functions) [Ogasawara 2011]
Expression in Mus musculus: up-regulated (the number of ST3Gal IV-expressing neurons in the anterior thalamic nuclei increases from 2% to 21% in a time-dependent manner during epileptogenesis) [Matsuhashi 2003]
Source tissue in Mus musculus: T-lymphocyte (CD4, absent in native cells, rapidly up-regulated upon activation) [Blander 1999]; Th1-cell [Blander 1999]; Th2-cell [Blander 1999]; brain [Kojima 1994, Lee 1993, Kono 1997]; brain (weak expression) [Kono 1997]; brain (strongly expressed) [Kono 1997]; colon [Kono 1997]; colon (weakly expressed) [Kono 1997]; heart [Kono 1997]; heart (weak expression) [Kono 1997]; kidney [Kono 1997]; kidney (weak expression) [Kono 1997]; liver [Kono 1997]; liver (weak expression) [Kono 1997]; salivary gland (weakly expressed) [Kono 1997]; salivary gland (strong expression) [Kono 1997]; spleen [Kono 1997]; spleen (strong expression) [Kono 1997]; testis (weakly expressed) [Kono 1997]; testis (weak expression) [Kono 1997]; thymus [Kono 1997]; thymus (weakly expressed) [Kono 1997]; thymus (weak expression) [Kono 1997]; brain (restricted expression, Very high in subiculum and pontine nuclei, high in allocortex, granule cell layers of olfactory bulb and hippocampus, medial habenular nucleus, reticular fields, and subcommissural organ) [Matsuhashi 2003]; brain (restricted expression: moderate in several thalamic nuclei and cerebellar Purkinje cell layer) [Matsuhashi 2003]; brain (widespread expression: high in olfactory bulb, hippocampal formation, pontine nuclei, and cerebellar granule cell layer) [Matsuhashi 2003]; brain (widespread expression: high in olfactory bulb, hippocampal formation, red nuclei, pontine nuclei, and cerebellar Purkinje cell layer) [Matsuhashi 2003]; cerebellar granule cell (high expression) [Matsuhashi 2003]; hippocampus (high expression) [Matsuhashi 2003]; hippocampus (granule cell layers) [Matsuhashi 2003]; medial habenular nucleus [Matsuhashi 2003]; olfactory bulb (high expression) [Matsuhashi 2003]; olfactory bulb (granule cell layers) [Matsuhashi 2003]; pontine nucleus (high expression) [Matsuhashi 2003]; subcommissural organ [Matsuhashi 2003]; subiculum [Matsuhashi 2003]
Post-translational modification in Mus musculus: phosphoprotein (activation by dephosphorylation, inactivation by phosphorylation) [Bieberich 1998]
pH optimum in Mus musculus: 6 (assay at) [Lee 1993]; 6.4 [Kono 1997]
Temperature optimum in Mus musculus: 30 °C (assay) [Lee 1993]
Cloning in Mus musculus: expressed in COS-7 cells as a recombinant enzyme fused with protein A [Kono 1997]
Names used in Mus musculus: ST3GalA.1 [Kojima 1994]; ST3GalA.2 [Kojima 1994]; ST3GAL1 [Lee 1993]; ST3Gal I [Kono 1997, Ogasawara 2011, Matsuhashi 2003, Petit 2015]; ST3Gal II [Kono 1997, Ogasawara 2011, Matsuhashi 2003, Petit 2015]; ST3Gal III [Kono 1997, Ogasawara 2011, Matsuhashi 2003, Petit 2015]; ST3Gal IV [Kono 1997, Petit 2015]; ST3Gal VI [Matsuhashi 2003]

Protein in Rattus norvegicus: studied in [Freischutz 1994, Iber 1991, Gu 1990, Trinchera 1990, Gu 1995, Qian 2016, Chandrasekaran 2005, Yip 1973b, Yip 1981]; Sprague-Dawley strain [Yip 1973a]; mouse neuroblastoma * rat glioma hybrid cell line [Bieberich 1998]
Substrates and products in Rattus norvegicus: CMP-N-acetyl-beta-neuraminate + ganglioside GM1a -> CMP + ganglioside GD1a (product: i.e. ganglioside GD1a) [Freischutz 1994, Iber 1991, Yip 1973a, Gu 1990, Trinchera 1990, Bieberich 1998, Gu 1995]; CMP-N-acetyl-beta-neuraminate + ganglioside GA1 -> CMP + ganglioside GM1b [Iber 1991]; CMP-N-acetyl-beta-neuraminate + ganglioside GD1b -> CMP + ganglioside GT1b [Iber 1991, Trinchera 1990]; CMP-N-acetyl-beta-neuraminate + ganglioside GA1 -> CMP + ganglioside GM1b (sialylated at 61% the rate of GM1) [Gu 1990]; CMP-N-acetyl-beta-neuraminate + ganglioside GD1b -> CMP + ganglioside GT1b (sialylated at 120% the rate of GM1) [Gu 1990]; CMP-N-acetyl-beta-neuraminate + ganglioside GM1 -> CMP + ganglioside GD1 [Gu 1990]; the enzyme does not catabolizes urea transporter UT-A3 alpha2,6-sialylation [Qian 2016]; 2 CMP-N-acetyl-beta-neuraminate + 2 methyl beta-D-(3-O-sulfo)Gal-(1->3)-beta-D-GalNAc-(1->3)-alpha-D-Gal -> 2 CMP + methyl alpha-Neu5Ac-(2->2)-beta-D-(3-O-sulfo)Gal-(1->3)-beta-D-GalNAc-(1->3)-alpha-D-Gal + methyl alpha-Neu5Ac-(2->4)-beta-D-(3-O-sulfo)Gal-(1->3)-beta-D-GalNAc-(1->3)-alpha-D-Gal [Chandrasekaran 2005]; CMP-N-acetyl-beta-neuraminate + allyl beta-D-Gal-(1->3)-beta-D-GalNAc -> CMP + allyl alpha-Neu5Ac-(2->3)-beta-D-Gal-(1->3)-beta-D-GalNAc (24.1% of the activity compared to allylbeta-D-Gal-(1->4)-beta-D-GlcNAc, alpha2,3(N) sialyltransferase. 112% of the activity compared to benzyl beta-D-(3-O-Me)Gal-(1->4)-beta-D-GlcNAc-(1->6)-[beta-D-Gal-(1->3)]-alpha-D-GalNAc, alpha2,3(O) sialyltransferase) [Chandrasekaran 2005]; CMP-N-acetyl-beta-neuraminate + allyl beta-D-Gal-(1->3)-beta-D-GlcNAc -> CMP + allyl alpha-Neu5Ac-(2->3)-beta-D-Gal-(1->3)-beta-D-GlcNAc (123.1% of the activity compared to allylbeta-D-Gal-(1->4)-beta-D-GlcNAc, alpha2,3(N) sialyltransferase. 42.1% of the activity compared to benzyl beta-D-(3-O-Me)Gal-(1->4)-beta-D-GlcNAc-(1->6)-[beta-D-Gal-(1->3)]-alpha-D-GalNAc, alpha2,3(O) sialyltransferase) [Chandrasekaran 2005]; CMP-N-acetyl-beta-neuraminate + beta-D-(2-O-Me)Gal-(1->3)-beta-D-GlcNAc -> CMP + alpha-Neu5Ac-(2->3)-beta-D-(2-O-Me)Gal-(1->3)-beta-D-GlcNAc (115.3% of the activity compared to allylbeta-D-Gal-(1->4)-beta-D-GlcNAc, alpha2,3(N) sialyltransferase. 2.9% of the activity compared to benzyl beta-D-(3-O-Me)Gal-(1->4)-beta-D-GlcNAc-(1->6)-[beta-D-Gal-(1->3)]-alpha-D-GalNAc, alpha2,3(O) sialyltransferase) [Chandrasekaran 2005]; CMP-N-acetyl-beta-neuraminate + methyl beta-D-Gal-(1->3)-beta-D-GalNAc-(1->3)-alpha-D-Gal -> CMP + methyl alpha-Neu5Ac-(2->3)-beta-D-Gal-(1->3)-beta-D-GalNAc-(1->3)-alpha-D-Gal (106.8% of the activity compared to allylbeta-D-Gal-(1->4)-beta-D-GlcNAc, alpha2,3(N) sialyltransferase. 120.8% of the activity compared to benzyl beta-D-(3-O-Me)Gal-(1->4)-beta-D-GlcNAc-(1->6)-[beta-D-Gal-(1->3)]-alpha-D-GalNAc, alpha2,3(O) sialyltransferase) [Chandrasekaran 2005]
Substrates and products in Rattus norvegicus: CMP-N-acetyl-beta-neuraminate + ganglioside GL-2a -> CMP + ganglioside GM3 [Yip 1973b]; CMP-N-acetyl-beta-neuraminate + ganglioside GM1a -> CMP + ganglioside GD1a (ganglioside GM1a is galactosyl-N-acetylgalactosaminyl-galactosyl-glucosylceramide, most active acceptor) [Yip 1973b]; CMP-N-acetyl-beta-neuraminate + ganglioside GM3 -> CMP + ganglioside GD3 [Yip 1973b]; CMP-N-acetyl-beta-neuraminate + gangloside asialo-GM1 -> CMP + ganglioside GM1b [Yip 1981]
Metals and ions in Rattus norvegicus: the addition of either Mg2+, Mn2+ or Ca2+ to the incubation mixture has no significant effect to the enzymatic activity [Yip 1973b]
Activators (+) in Rattus norvegicus: Triton CF-54 (activation) [Iber 1991, Yip 1973a]; Triton X-100 (slight activation) [Iber 1991]; Triton CF-54 (activates, can partially be replaced by cutscum or Triton X-100, not by sodium taurocholate or deoxycholate, Tween 80 or cholic acid) [Yip 1973a]; Triton CF54 (required for optimal activity) [Yip 1981]; Tween 80 (required for optimal activity) [Yip 1981]
Inhibitors (-) in Rattus norvegicus: ganglioside GM3 (in the presence of Triton CF-54) [Iber 1991]; lactosylceramide (inhibits reaction with GM1a) [Iber 1991]; CMP-N-acetylneuraminate (above 0.2 M) [Yip 1973a]; CMP-N-acetyl-beta-neuraminate (inhibition is observed at a concentration greater than 0.25 mM) [Yip 1981]
KM in Rattus norvegicus: 0.065 mM for CMP-N-acetylneuraminate (pH 6.5, 37°C) [Gu 1990]; 75 mM for ganglioside GM1 (pH 6.5, 37°C) [Gu 1990]; 0.000196 mM for ganglioside GD1b [Trinchera 1990]; 0.000538 mM for ganglioside GM1a [Trinchera 1990]; 0.12 mM for methyl beta-D-Gal-(1->3)-beta-D-GalNAc-(1->3)-alpha-D-Gal (pH 6.0, 37°C, alpha2,3(O) sialyltransferase) [Chandrasekaran 2005]; 1.25 mM for methyl beta-D-(3-O-sulfo)Gal-(1->3)-beta-D-GalNAc-(1->3)-alpha-D-Gal (pH 6.0, 37°C, alpha2,3(O) sialyltransferase) [Chandrasekaran 2005]; 0.1 mM for gangloside asialo-GM1 (at pH 6.5 and 37°C) [Yip 1981]
Specific activity in Rattus norvegicus: 0.0084 µmol/min/mg [Gu 1990]
Localisation in Rattus norvegicus: Golgi apparatus [Iber 1991]; microsome [Yip 1973a, Bieberich 1998]; membrane [Gu 1990]; Golgi apparatus (distribution) [Trinchera 1990]
Source tissue in Rattus norvegicus: brain [Freischutz 1994, Yip 1973a, Gu 1990, Bieberich 1998, Gu 1995, Yip 1973b]; liver [Iber 1991, Trinchera 1990]; commercial preparation [Chandrasekaran 2005]; brain (highest activity in fetal and young rat brains) [Yip 1981]
Post-translational modification in Rattus norvegicus: glycoprotein [Gu 1990]; phosphoprotein (activation by dephosphorylation, inactivation by phosphorylation) [Bieberich 1998, Gu 1995]; phosphoprotein (almost exclusively phosphorylated on the serine residue, with less than 2% phosphorylation on the threonine residues) [Gu 1995]
Subunits in Rattus norvegicus: x * 44000, SDS-PAGE [Gu 1990]
Molecular weight in Rattus norvegicus: 44000 Da (x * 44000, SDS-PAGE) [Gu 1990]
pH optimum in Rattus norvegicus: 6.5 (cacodylate buffer) [Yip 1973a]; 6 (assay at) [Chandrasekaran 2005]; 6.5 (in cacodylate buffer) [Yip 1981]
Temperature optimum in Rattus norvegicus: 37 °C (assay at) [Chandrasekaran 2005]
Thermal stability in Rattus norvegicus: 56 °C (t1/2: 60 s) [Iber 1991]
Storage in Rattus norvegicus: -20°C, 3 months, retains full activity [Chandrasekaran 2005]
Cloning in Rattus norvegicus: expressed in HEK-293 cells [Qian 2016]
Names used in Rattus norvegicus: ST3GalIV [Qian 2016]; alpha2,3(N) sialyltransferase [Chandrasekaran 2005]; alpha2,3(N)ST [Chandrasekaran 2005]; alpha2,3(O) sialyltransferase [Chandrasekaran 2005]; alpha2,3(O)ST [Chandrasekaran 2005]; CMP-NANA: asialo-GM1 sialyltransferase [Yip 1973b]; cytidine-5'-monophospho-N-acetylneuraminic acid: galactosyl-N-acetylgalactosaminyl-galactosyl-glucosylceramide sialyltransferase [Yip 1973b]; CMP-N-acetylneuraminic acid: sialo-GM1 sialyltransferase [Yip 1981]; CMPNeuNAc: asialo-GM1 sialyltransferase [Yip 1981]

References:
[Freischutz 1994] Freischutz, B.; Saito, M.; Rahmann, H.; Yu, R.K. Activities of five different sialyltransferases in fish and rat brains (1994), J. Neurochem., 62, 1965-1973.
[Iber 1991] Iber, H.; van Echten, G.; Sandhoff, K. Substrate specificity of alpha 2->3-sialyltransferases in ganglioside biosynthesis of rat liver Golgi (1991), Eur. J. Biochem., 195, 115-120.
[Yip 1973a] Yip, M.C.M. The enzymic synthesis of disialoganglioside: rat brain cytidine-5-monophospho-N-acetylneuraminic acid: monosialoganglioside (GM1) sialyltransferase (1973), Biochim. Biophys. Acta, 306, 298-306.
[Gu 1990] Gu, T.J.; Gu, X.B.; Ariga, T.; Yu, R.K. Purification and characterization of CMP-NeuAc:GM1 (Galbeta1-4GalNAc) alpha 2-3 sialyltransferase from rat brain (1990), FEBS Lett., 275, 83-86.
[Trinchera 1990] Trinchera, M.; Pirovano, B.; Ghidoni, R. Sub-Golgi distribution in rat liver of CMP-NeuAc GM3- and CMP-NeuAc:GT1b alpha 2->8sialyltransferases and comparison with the distribution of the other glycosyltransferase activities involved in ganglioside biosynthesis (1990), J. Biol. Chem., 265, 18242-18247.
[Bieberich 1998] Bieberich, E.; Freischutz, B.; Liour, S.S.; Yu, R.K. Regulation of ganglioside metabolism by phosphorylation and dephosphorylation (1998), J. Neurochem., 71, 972-979.
[Gu 1995] Gu, X.; Preuss, U.; Gu, T.; Yu, R.K. Regulation of sialyltransferase activities by phosphorylation and dephosphorylation (1995), J. Neurochem., 64, 2295-2302.
[Blander 1999] Blander, J.M.; Visintin, I.; Janeway, C.A., Jr.; Medzhitov, R. alpha(1,3)-Fucosyltransferase VII and alpha(2,3)-sialyltransferase IV are up-regulated in activated CD4 T cells and maintained after their differentiation into Th1 and migration into inflammatory sites (1999), J. Immunol., 163, 3746-3752.
[Qian 2016] Qian, X.; Sands, J.M.; Song, X.; Chen, G. Modulation of kidney urea transporter UT-A3 activity by alpha2,6-sialylation (2016), Pflugers Arch., 468, 1161-1170.
[Kim 1996] Kim, Y.J.; Kim, K.S.; Kim, S.H.; Kim, C.H.; Ko, J.H.; Choe, I.S.; Tsuji, S.; Lee, Y.C. Molecular cloning and expression of human Galbeta1,3GalNAc alpha2,3-sialyltransferase (hST3Gal II) (1996), Biochem. Biophys. Res. Commun., 228, 324-327 .
[Taniguchi 2003] Taniguchi, A.; Morishima, T.; Tsujita, Y.; Matsumoto, Y.; Matsumoto, K. Genomic structure, expression, and transcriptional regulation of human Gal beta 1,3 GalNAc alpha 2,3-sialyltransferase gene (2003), Biochem. Biophys. Res. Commun., 300, 570-576 .
[Gupta 2016] Gupta, R.; Matta, K.L.; Neelamegham, S. A systematic analysis of acceptor specificity and reaction kinetics of five human alpha(2,3)sialyltransferases Product inhibition studies illustrate reaction mechanism for ST3Gal-I (2016), Biochem. Biophys. Res. Commun., 469, 606-612 .
[Colomb 2014] Colomb, F.; Vidal, O.; Bobowski, M.; Krzewinski-Recchi, M.A.; Harduin-Lepers, A.; Mensier, E.; Jaillard, S.; Lafitte, J.J.; Delannoy, P.; Groux-Degroote, S. TNF induces the expression of the sialyltransferase ST3Gal IV in human bronchial mucosa via MSK1/2 protein kinases and increases FliD/sialyl-Lewis(X)-mediated adhesion of Pseudomonas aeruginosa (2014), Biochem. J., 457, 79-87 .
[Kojima 1994] Kojima, N.; Lee, Y.C.; Hamamoto, T.; Kurosawa, N.; Tsuji, S. Kinetic properties and acceptor substrate preferences of two kinds of Gal beta 1,3GalNAc alpha 2,3-sialyltransferase from mouse brain (1994), Biochemistry, 33, 5772-5776 .
[Chandrasekaran 2005] Chandrasekaran, E.V.; Xue, J.; Xia, J.; Chawda, R.; Piskorz, C.; Locke, R.D.; Neelamegham, S.; Matta, K.L. Analysis of the specificity of sialyltransferases toward mucin core 2, globo, and related structures. Identification of the sialylation sequence and the effects of sulfate, fucose, methyl, and fluoro substituents of the carbohydrate chain in the biosynthesis of selectin and siglec ligands, and novel sialylation by cloned alpha2,3(O)sialyltransferase (2005), Biochemistry, 44, 15619-15635 .
[Vallejo-Ruiz 2001] Vallejo-Ruiz, V.; Haque, R.; Mir, A.M.; Schwientek, T.; Mandel, U.; Cacan, R.; Delannoy, P.; Harduin-Lepers, A. Delineation of the minimal catalytic domain of human Galbeta1-3GalNAc alpha2,3-sialyltransferase (hST3Gal I) (2001), Biochim. Biophys. Acta, 1549, 161-173 .
[Lee 1993] Lee, Y.C.; Kurosawa, N.; Hamamoto, T.; Nakaoka, T.; Tsuji, S. Molecular cloning and expression of Galbeta1,3GalNAcalpha2,3-sialyltransferase from mouse brain (1993), Eur. J. Biochem., 216, 377-385 .
[Giordanengo 1997] Giordanengo, V.; Bannwarth, S.; Laffont, C.; Van Miegem, V.; Harduin-Lepers, A.; Delannoy, P.; Lefebvre, J.C. Cloning and expression of cDNA for a human Gal(beta1-3)GalNAc alpha2,3-sialyltransferase from the CEM T-cell line (1997), Eur. J. Biochem., 247, 558-566 .
[Kono 1997] Kono, M.; Ohyama, Y.; Lee, Y.C.; Hamamoto, T.; Kojima, N.; Tsuji, S. Mouse beta-galactoside alpha2,3-sialyltransferases comparison of in vitro substrate specificities and tissue specific expression (1997), Glycobiology, 7, 469-479 .
[Perez-Garay 2013] Perez-Garay, M.; Arteta, B.; Llop, E.; Cobler, L.; Pages, L.; Ortiz, R.; Ferri, M.J.; de Bolos, C.; Figueras, J.; de Llorens, R.; Vidal-Vanaclocha, F.; Peracaula, R. alpha2,3-Sialyltransferase ST3Gal IV promotes migration and metastasis in pancreatic adenocarcinoma cells and tends to be highly expressed in pancreatic adenocarcinoma tissues (2013), Int. J. Biochem. Cell Biol., 34, 1748-1757 .
[Hatano 2011] Hatano, K.; Miyamoto, Y.; Nonomura, N.; Kaneda, Y. Expression of gangliosides, GD1a, and sialyl paragloboside is regulated by NF-kappaB-dependent transcriptional control of alpha2,3-sialyltransferase I, II, and VI in human castration-resistant prostate cancer cells (2011), Int. J. Cancer, 129, 1838-1847 .
[Ogasawara 2011] Ogasawara, N.; Katagiri, Y.U.; Kiyokawa, N.; Kaneko, T.; Sato, B.; Nakajima, H.; Miyagawa, Y.; Kushi, Y.; Ishida, H.; Kiso, M.; Okita, H.; Sato, T.; Fujimoto, J. Accelerated biosynthesis of neolacto-series glycosphingolipids in differentiated mouse embryonal carcinoma F9 cells detected by using dodecyl N-acetylglucosaminide as a saccharide primer (2011), J. Biochem., 149, 321-330 .
[Brown 2003] Brown, J.R.; Fuster, M.M.; Whisenant, T.; Esko, J.D. Expression patterns of alpha 2,3-sialyltransferases and alpha 1,3-fucosyltransferases determine the mode of sialyl Lewis X inhibition by disaccharide decoys (2003), J. Biol. Chem., 278, 23352-23359 .
[Saito 2003] Saito, S.; Aoki, H.; Ito, A.; Ueno, S.; Wada, T.; Mitsuzuka, K.; Satoh, M.; Arai, Y.; Miyagi, T. Human alpha2,3-sialyltransferase (ST3Gal II) is a stage-specific embryonic antigen-4 synthase (2003), J. Biol. Chem., 278, 26474-26479 .
[Sproviero 2012] Sproviero, D.; Julien, S.; Burford, B.; Taylor-Papadimitriou, J.; Burchell, J.M. Cyclooxygenase-2 enzyme induces the expression of the alpha-2,3-sialyltransferase-3 (ST3Gal-I) in breast cancer (2012), J. Biol. Chem., 287, 44490-44497 .
[Matsuhashi 2003] Matsuhashi, H.; Horii, Y.; Kato, K. Region-specific and epileptogenic-dependent expression of six subtypes of alpha2,3-sialyltransferase in the adult mouse brain (2003), J. Neurochem., 84, 53-66 .
[Petit 2015] Petit, D.; Teppa, E.; Mir, A.M.; Vicogne, D.; Thisse, C.; Thisse, B.; Filloux, C.; Harduin-Lepers, A. Integrative view of alpha2,3-sialyltransferases (ST3Gal) molecular and functional evolution in deuterostomes significance of lineage-specific losses (2015), Mol. Biol. Evol., 32, 906-927 .
[Uslupehlivan 2019] Uslupehlivan, M.; Sener, E.; Izzetoglu, S. Computational analysis of the structure, glycosylation and CMP binding of human ST3GAL sialyltransferases (2019), Carbohydr. Res., 486, 107823 .
[Balmana 2020] Balmana, M.; Diniz, F.; Feijao, T.; Barrias, C.; Mereiter, S.; Reis, C. Analysis of the effect of increased alpha2,3-sialylation on RTK activation in MKN45 gastric cancer spheroids treated with crizotinib (2020), Int. J. Mol. Sci., 21, 722 .
[Pan 2018] Pan, Y.; Hu, J.; Ma, J.; Qi, X.; Zhou, H.; Miao, X.; Zheng, W.; Jia, L. MiR-193a-3p and miR-224 mediate renal cell carcinoma progression by targeting alpha-2,3-sialyltransferase IV and the phosphatidylinositol 3 kinase/Akt pathway (2018), Mol. Carcinog., 57, 1067-1077 .
[Yip 1973b] Yip, M. A novel monosialoganglioside synthesized by a rat brain cytidine-5'-monophospho-N-acetylneuraminic acid galactosyl-N-acetylgalactosaminyl-galactosyl-glucosylceramide sialyltransferase (1973), Biochem. Biophys. Res. Commun., 53, 737-744 .
[Yip 1981] Yip, M.; Nguyen, N. The enzymic synthesis of GM1b rat-brain CMP-N-acetylneuraminic acid sialo-GM1 sialyltransferase (1981), Lipids, 16, 72-74 .